Estriol
Homo sapiens, Comparative Toxicogenomics Database, MeSH D004964

Estriol results in increased expression of mRNA:
- B4GALT1, EEIG1, PDZK1 (PMID 14605097)
- EGR3, SLC7A11, WARS1 (PMID 15159206)
- ESR1, PGR (PMID 19820872)
- ABCB1 (PMID 15290871)
- ABCG2 (PMID 16849015)
- FOXA2 (PMID 23184660)
- IGF1 (PMID 15969240)
- NOS3 (PMID 12547825)
- TFF1 (PMID 22562034)
- VDR (PMID 14992164)

Estriol results in decreased expression of mRNA:
- AGTR1, ARHGDIA, ENO2, IGFBP5, SELENBP1, SLC12A2 (PMID 15159206)
- IL1A, IL6, PDGFA (PMID 10731640)
- CYP19A1 (PMID 21296134)
- HNF4A (PMID 23184660)

Estriol results in increased expression of protein:
- ABCB1 (PMID 15290871)
- ABCG2 (PMID 17823853)
- AFP (PMID 18497072)
- AGER (PMID 15878629)
- F10 (PMID 614942)
- NOS3 (PMID 12547825)

Estriol binds to protein:
- ESR1 (PMID 11162928)
- ESR2 (PMID 11518614)
- SHBG (PMID 25349334)

Estriol affects the expression of mRNA:
- ACTC1 (PMID 23184660)

Estriol results in increased activity of protein:
- ESR1 (PMID 22562034)

Estriol results in decreased activity of protein:
- SULT1E1 (PMID 16914110)

Interactions in context:
- ABCB1 protein results in increased export of Estriol (PMID 15290871)
- Elacridar inhibits the reaction [ABCB1 protein results in increased export of Estriol] (PMID 15290871)
- Fulvestrant inhibits the reaction [Estriol results in increased expression of ABCG2 mRNA] (PMID 17823853)
- Fulvestrant inhibits the reaction [Estriol results in increased expression of ABCG2 protein] (PMID 17823853)
- Estriol inhibits the reaction [Dihydrotestosterone results in increased activity of AR protein] (PMID 28803809)
- Estriol inhibits the reaction [Metribolone results in increased activity of AR protein] (PMID 18324785)
- Estriol inhibits the reaction [Estradiol results in increased cleavage of CCNE1 protein] (PMID 23624423)
- Estriol inhibits the reaction [Aflatoxin B1 results in increased expression of CYP19A1 mRNA] (PMID 21296134)
- Estriol inhibits the reaction [imidacloprid results in increased expression of CYP3A7] (PMID 28750898)
- Estriol inhibits the reaction [thiacloprid results in increased expression of CYP3A7] (PMID 28750898)
- Estriol inhibits the reaction [Thiamethoxam results in increased expression of CYP3A7] (PMID 28750898)
- Estriol binds to and results in increased activity of ESR1 protein (PMID 15026083, 33049310)
- Estriol inhibits the reaction [16 alpha-iodoestradiol binds to ESR1 protein] (PMID 9048584)
- Estriol inhibits the reaction [Estradiol binds to ESR1 protein] (PMID 12127041)
- Estriol promotes the reaction [ESR1 protein binds to ESR1 protein] (PMID 18026938)
- Fulvestrant inhibits the reaction [Estriol results in increased activity of ESR1 protein] (PMID 22562034)
- Estriol binds to and results in increased activity of ESR2 protein (PMID 12547825, 33049310)
- Estriol inhibits the reaction [Estradiol binds to ESR2 protein] (PMID 9751507)
- Estriol binds to and results in increased activity of NR1I2 protein (PMID 33049310)
- Estriol inhibits the reaction [TNF protein affects the localization of RELA protein] (PMID 12547825)
- TBX19 gene mutant form results in decreased abundance of Estriol (PMID 16390921)
- Fulvestrant inhibits the reaction [Estriol results in increased expression of TFF1 mRNA] (PMID 22562034)
- Estriol inhibits the reaction [TNF protein results in increased expression of VCAM1 mRNA] (PMID 12547825)
- Estriol inhibits the reaction [TNF protein results in increased expression of VCAM1 protein] (PMID 12547825)
- Fulvestrant inhibits the reaction [Estriol inhibits the reaction [TNF protein results in increased expression of VCAM1 mRNA]] (PMID 12547825)
- UGT1A1 protein results in increased glucuronidation of Estriol (PMID 15117964)
- UGT1A1 protein results in increased glucuronidation of Estriol analog (PMID 15117964)
- UGT1A10 protein results in increased glucuronidation of Estriol (PMID 15117964)
- UGT1A10 protein results in increased glucuronidation of Estriol analog (PMID 15117964)
- UGT1A3 protein results in increased glucuronidation of Estriol (PMID 15117964)
- UGT1A3 protein results in increased glucuronidation of Estriol analog (PMID 15117964)
- UGT1A7 protein results in increased glucuronidation of Estriol (PMID 15117964)
- UGT1A7 protein results in increased glucuronidation of Estriol analog (PMID 15117964)
- UGT1A8 protein results in increased glucuronidation of Estriol (PMID 15117964)
- UGT1A8 protein results in increased glucuronidation of Estriol analog (PMID 15117964)
- UGT2B11 protein results in increased glucuronidation of Estriol (PMID 8333863)
- UGT2B15 protein results in increased glucuronidation of Estriol (PMID 2116769)
- UGT2B15 protein results in increased metabolism of Estriol (PMID 7835232)
- UGT2B4 protein results in increased glucuronidation of Estriol (PMID 1909626)
- UGT2B7 protein alternative form results in increased glucuronidation of Estriol (PMID 8423545)
- UGT2B7 protein results in increased glucuronidation of Estriol (PMID 8517101)

Effects on cell and tissue processes:
- [Estradiol co-treated with Estriol co-treated with 4-tert-octylphenol co-treated with bisphenol A] results in increased positive regulation of cell population proliferation, in MCF-7 Cells (PMID 29783106)
- [Estradiol co-treated with Estrone co-treated with Ethinyl Estradiol co-treated with Estriol co-treated with Diethylstilbestrol co-treated with Estradiol co-treated with 4-tert-octylphenol co-treated with 4-nonylphenol co-treated with bisphenol A] results in increased positive regulation of cell population proliferation, in MCF-7 Cells (PMID 29783106)
- [Estradiol co-treated with Estrone co-treated with Ethinyl Estradiol co-treated with Estriol co-treated with Diethylstilbestrol] results in increased positive regulation of cell population proliferation, in MCF-7 Cells (PMID 29783106)
- [Estriol co-treated with Diethylstilbestrol co-treated with Estradiol co-treated with 4-tert-octylphenol] results in increased positive regulation of cell population proliferation, in MCF-7 Cells (PMID 29783106)
- Estriol results in increased positive regulation of cell population proliferation, in MCF-7 Cells (PMID 29783106)
- [Estrone co-treated with Estriol co-treated with 4-nonylphenol co-treated with bisphenol A] results in increased positive regulation of cell population proliferation, in MCF-7 Cells (PMID 29783106)
- [Ethinyl Estradiol co-treated with Estriol co-treated with Estradiol co-treated with 4-nonylphenol] results in increased positive regulation of cell population proliferation, in MCF-7 Cells (PMID 29783106)
- [Triclosan results in increased positive regulation of estradiol secretion] which results in increased secretion of Estriol, in Serum (PMID 30940137)
- [[Polystyrenes results in increased abundance of Microplastics] which affects steroid metabolic process] which results in decreased secretion of Estriol, in Adrenal Glands, Cell Line, Tumor (PMID 39243830)
- [Ribavirin affects steroid metabolic process] which results in increased abundance of Estriol, in Lung, Cell Line, Tumor (PMID 36529159)
